1-octadecanoyl-2-(9,10-epoxyoctadecanoyl)-sn-glycero-3-phospho-L-serine + H2O = 9,10-epoxyoctadecanoate + 1-octadecanoyl-sn-glycero-3-phosphoserine + H(+)
Rhea reaction RHEA:59364

Left side:
- 1-octadecanoyl-2-(9,10-epoxyoctadecanoyl)-sn-glycero-3-phospho-L-serine [1-stearoyl-2-(9,10-epoxyoctadecanoyl)-sn-glycero-3-phospho-L-serine(1−)]: CHEBI:143087; formula C42H79NO11P, charge -1; SMILES CCCCCCCCCCCCCCCCCC(=O)OC[C@H](COP(=O)([O-])OC[C@H]([NH3+])C(=O)[O-])OC(=O)CCCCCCCC1OC1CCCCCCCC
- H2O [water]: CHEBI:15377; formula H2O, charge 0; SMILES O
Right side:
- 9,10-epoxyoctadecanoate: CHEBI:85195; formula C18H33O3, charge -1; SMILES CCCCCCCCC1OC1CCCCCCCC(=O)[O-]
- 1-octadecanoyl-sn-glycero-3-phosphoserine [1-stearoyl-sn-glycero-3-phosphoserine(1−)]: CHEBI:84467; formula C24H47NO9P, charge -1; SMILES CCCCCCCCCCCCCCCCCC(=O)OC[C@@H](O)COP(=O)([O-])OC[C@H]([NH3+])C(=O)[O-]
- H(+) [hydron]: CHEBI:15378; formula H, charge 1; SMILES [H+]
Reaction SMILES (left to right): CCCCCCCCCCCCCCCCCC(=O)OC[C@H](COP(=O)([O-])OC[C@H]([NH3+])C(=O)[O-])OC(=O)CCCCCCCC1OC1CCCCCCCC.[H]O[H]>>CCCCCCCCC1OC1CCCCCCCC(=O)[O-].CCCCCCCCCCCCCCCCCC(=O)OC[C@@H](O)COP(=O)([O-])OC[C@H]([NH3+])C(=O)[O-].[H+]
Status: approved, chemically balanced.

Enzymes curated in Swiss-Prot (8 proteins, 8 organisms):
- Homo sapiens (Human): ABHD12, Lysophosphatidylserine lipase ABHD12 (Q8N2K0; physiological direction left-to-right; experimental; PMID:30643283)
- Bos taurus (Bovine): ABHD12, Lysophosphatidylserine lipase ABHD12 (Q08DW9; by similarity)
- Danio rerio (Zebrafish) (Brachydanio rerio): abhd12, Lysophosphatidylserine lipase ABHD12 (Q08C93; by similarity)
- Gallus gallus (Chicken): ABHD12, Lysophosphatidylserine lipase ABHD12 (Q5ZIN0; by similarity)
- Macaca fascicularis (Crab-eating macaque) (Cynomolgus monkey): ABHD12, Lysophosphatidylserine lipase ABHD12 (Q4R766; by similarity)
- Mus musculus (Mouse): Abhd12, Lysophosphatidylserine lipase ABHD12 (Q99LR1; by similarity)
- Rattus norvegicus (Rat): Abhd12, Lysophosphatidylserine lipase ABHD12 (Q6AYT7; by similarity)
- Xenopus tropicalis (Western clawed frog) (Silurana tropicalis): abhd12, Lysophosphatidylserine lipase ABHD12 (B4F753; by similarity)

Literature: PMID:30643283
